Pathway: peptidoglycan biosynthesis
Organism: Pseudomonas putida (strain GB-1)

Class: Cell wall biogenesis

Member: D-alanine--D-alanine ligase, gene ddl (PputGB1_4510), UniProt B0KFS4, EC 6.3.2.4
  2 D-alanine + ATP = D-alanyl-D-alanine + ADP + phosphate + H(+) [RHEA:11224]
  Cofactors: Mg(2+), Mn(2+)
  Location: Cytoplasm
  Function: Cell wall formation.
  Evidence for the pathway: by sequence model
Member: Phospho-N-acetylmuramoyl-pentapeptide-transferase, gene mraY (PputGB1_4515), UniProt B0KFS9, EC 2.7.8.13
  UDP-N-acetyl-alpha-D-muramoyl-L-alanyl-gamma-D-glutamyl-meso-2,6-diaminopimeloyl-D-alanyl-D-alanine + di-trans,octa-cis-undecaprenyl phosphate = di-trans,octa-cis-undecaprenyl diphospho-N-acetyl-alpha-D-muramoyl-L-alanyl-D-glutamyl-meso-2,6-diaminopimeloyl-D-alanyl-D-alanine + UMP [RHEA:28386]
  Cofactors: Mg(2+)
  Location: Cell inner membrane; Multi-pass membrane protein
  Function: Catalyzes the initial step of the lipid cycle reactions in the biosynthesis of the cell wall peptidoglycan: transfers peptidoglycan precursor phospho-MurNAc-pentapeptide from UDP-MurNAc-pentapeptide onto the lipid carrier undecaprenyl phosphate, yielding undecaprenyl-pyrophosphoryl-MurNAc-pentapeptide, known as lipid I.
  Evidence for the pathway: by sequence model
Member: Biosynthetic peptidoglycan transglycosylase, gene mtgA (PputGB1_5157), UniProt B0KN61, EC 2.4.99.28
  [GlcNAc-(1->4)-Mur2Ac(oyl-L-Ala-gamma-D-Glu-L-Lys-D-Ala-D-Ala)](n)-di-trans,octa-cis-undecaprenyl diphosphate + beta-D-GlcNAc-(1->4)-Mur2Ac(oyl-L-Ala-gamma-D-Glu-L-Lys-D-Ala-D-Ala)-di-trans,octa-cis-undecaprenyl diphosphate = [GlcNAc-(1->4)-Mur2Ac(oyl-L-Ala-gamma-D-Glu-L-Lys-D-Ala-D-Ala)](n+1)-di-trans,octa-cis-undecaprenyl diphosphate + di-trans,octa-cis-undecaprenyl diphosphate + H(+) [RHEA:23708]
  Location: Cell inner membrane; Single-pass membrane protein
  Function: Peptidoglycan polymerase that catalyzes glycan chain elongation from lipid-linked precursors.
  Evidence for the pathway: by sequence model
Member: UDP-N-acetylglucosamine 1-carboxyvinyltransferase, gene murA (PputGB1_0971), UniProt B0KQJ3, EC 2.5.1.7
  phosphoenolpyruvate + UDP-N-acetyl-alpha-D-glucosamine = UDP-N-acetyl-3-O-(1-carboxyvinyl)-alpha-D-glucosamine + phosphate [RHEA:18681]
  Location: Cytoplasm
  Evidence for the pathway: by sequence model
Member: UDP-N-acetylmuramate--L-alanine ligase, gene murC (PputGB1_4511), UniProt B0KFS5, EC 6.3.2.8
  UDP-N-acetyl-alpha-D-muramate + L-alanine + ATP = UDP-N-acetyl-alpha-D-muramoyl-L-alanine + ADP + phosphate + H(+) [RHEA:23372]
  Location: Cytoplasm
  Evidence for the pathway: by sequence model
Member: UDP-N-acetylglucosamine--N-acetylmuramyl-(pentapeptide) pyrophosphoryl-undecaprenol N-acetylglucosamine transferase, gene murG (PputGB1_4512), UniProt B0KFS6, EC 2.4.1.227
  di-trans,octa-cis-undecaprenyl diphospho-N-acetyl-alpha-D-muramoyl-L-alanyl-D-glutamyl-meso-2,6-diaminopimeloyl-D-alanyl-D-alanine + UDP-N-acetyl-alpha-D-glucosamine = di-trans,octa-cis-undecaprenyl diphospho-[N-acetyl-alpha-D-glucosaminyl-(1->4)]-N-acetyl-alpha-D-muramoyl-L-alanyl-D-glutamyl-meso-2,6-diaminopimeloyl-D-alanyl-D-alanine + UDP + H(+) [RHEA:31227]
  Location: Cell inner membrane; Peripheral membrane protein; Cytoplasmic side
  Function: Cell wall formation. Catalyzes the transfer of a GlcNAc subunit on undecaprenyl-pyrophosphoryl-MurNAc-pentapeptide (lipid intermediate I) to form undecaprenyl-pyrophosphoryl-MurNAc-(pentapeptide)GlcNAc (lipid intermediate II).
  Evidence for the pathway: by sequence model
Member: Glutamate racemase, gene murI (PputGB1_0777), UniProt B0KNE7, EC 5.1.1.3
  L-glutamate = D-glutamate [RHEA:12813]
  Function: Provides the (R)-glutamate required for cell wall biosynthesis.
  Evidence for the pathway: by sequence model
